MNXR145992: Phosphatidylglycerol synthase (n-C18:0)

Reaction: CMP + Phosphatidylglycerophosphate (dioctadecanoyl, n-C18:0) = sn-glycerol 3-phosphate + CDP-1,2-dioctadecanoylglycerol
Mass and charge balanced.
EC numbers: 2.7.8.5 (CDP-diacylglycerol--glycerol-3-phosphate 1-phosphatidyltransferase)

The same reaction in each source database:
- BiGG PGSA180 (Phosphatidylglycerol synthase (n-C18:0)): CMP C9H12N3O8P + H+ + Phosphatidylglycerophosphate (dioctadecanoyl, n-C18:0) = CDP-1,2-dioctadecanoylglycerol + Glycerol 3-phosphate
- VMH PGSA180: CDP-1,2-dioctadecanoylglycerol + Glycerol 3-phosphate => h + CMP + Phosphatidylglycerophosphate (dioctadecanoyl, n-C18:0)
